Ortholog: PHO85 cyclin-2/9
KEGG ortholog K06657
Symbol: PCL2_9

Pathways:
* Cell cycle - yeast (map04111)

Genes in model organisms:
* Saccharomyces cerevisiae (budding yeast): PCL2, PCL9

References:
* Iwaki S et al. Phosphorylation by Pho85 cyclin-dependent kinase acts as a signal for the down-regulation of the yeast sphingoid long-chain base kinase Lcb4 during the stationary phase. J Biol Chem 280:6520-7 (2005) doi:10.1074/jbc.M410908200
